CCNT1
Type: protein
Organism: Homo sapiens
Identifier: O60563
Protein name: Cyclin-T1

Targets:
CCNT1 is a component of P-TEFb (complex). PMID 34955012
CCNT1 increases the expression of HES1 by transcriptional regulation (indirect). PMID 15546612